Relations of Homo sapiens TUFM in Comparative Toxicogenomics Database, through Pathway Commons
Pathway Commons computed the links between genes from records about chemicals. Many just mean that two genes share a chemical or a treatment in the cited papers.

TUFM has its state changed by CA1 [PMID 14534351, 23720494]; EGF [PMID 1502195, 14534351]; HSPA1B [PMID 14534351, 16513158]; IFNA1 [PMID 14534351, 16005709]; IFNA13 [PMID 14534351, 16005709]; IFNG [PMID 14534351, 19306086]; IL1A [PMID 1502195, 9278552, 14534351]; IL1B [PMID 1502195, 14534351]; IL6 [PMID 14534351, 16513158, 20471814, 21333594]; LEP [PMID 10965932, 14534351]; MCOLN1 [PMID 14534351, 20864526]; MIR182 [PMID 14534351, 22045813]; MIR183 [PMID 14534351, 22045813]; MIR96 [PMID 14534351, 22045813]; NBDY [PMID 14534351, 23720494]; NGB [PMID 14534351, 19154338]; OGA; PPCDC [PMID 14534351, 23720494]; PSEN1 [PMID 14534351, 21239495]; SLC11A2 [PMID 14534351, 19306086]; SLC30A1 [PMID 14534351, 18615482]; SLC30A2 [PMID 14534351, 17065149, 17126599, 17349999, 19494234, 19496757]; SLC30A3 [PMID 14534351, 17349999]; SLC30A5 [PMID 14534351, 17234632]; SLC30A8 [PMID 14534351, 16984975].
TUFM has its state changed by SLC39A1 [PMID 11301334, 12888280, 14525987, 14534351, 15322118, 17126599 and 1 more]; SLC39A4 [PMID 12801924, 14534351, 14709598, 15322118, 17126599, 17202136]; SLC39A6 [PMID 12839489, 14534351, 17126599, 18272141]; SLC39A8 [PMID 14534351, 18390834]; TNF [PMID 7532385, 14534351, 16513158, 19306086]; TRPM7 [PMID 14534351, 30770447]; TRPV5 [PMID 14534351, 23968883]; TRPV6 [PMID 14534351, 21146870].
TUFM is affected by (-)-epigallocatechin 3-gallate [PMID 22079256]; (Z)-3-butylidenephthalide [PMID 23770345]; 2-amino-14,16-dimethyloctadecan-3-ol [PMID 32044396]; 4,4'-sulfonyldiphenol [PMID 34186270]; Bisphenol B [PMID 34186270]; N-methyl-4-phenylpyridinium [PMID 24675778]; Resveratrol [PMID 23557933]; Zinc deficiency; benzo[a]pyrene [PMID 17292933]; bisphenol A [PMID 32145629, 34186270, 37567409]; bisphenol F [PMID 34186270]; butan-1-ol [PMID 29432896]; cyclosporin A [PMID 19770486, 20106945, 21163907]; disodium selenite [PMID 18175754]; dopamine [PMID 24675778]; doxorubicin [PMID 29803840]; enzyme inhibitor [PMID 23301498]; hexadecanoic acid [PMID 30547786]; ivermectin [PMID 32959892]; lipopolysaccharide [PMID 31059760]; oleic acid [PMID 30547786]; paracetamol [PMID 31059760]; paraoxon [PMID 20931991]; potassium chromate [PMID 22079256]; quercetin [PMID 17292933, 19207037].
TUFM is affected by ribonucleotide; sunitinib [PMID 31533062]; valproic acid [PMID 17292431, 23179753, 25979313].